Relations of Homo sapiens siderophore in HumanCyc, through Pathway Commons
The pairs below are inferred automatically from reactions and complexes. Any citations are for those, not for the pair itself.

siderophore is used to produce iron chelate.
siderophore reacts with iron(2+).